Organism: Homo sapiens
Source: PhosphoSitePlus regulatory sites

Modified sites with a known effect (1):
- Y317 phosphorylation: ENNYCPHyEKVSGDY | process: cell adhesion, induced; signaling pathway regulation | PMID 16211011

Protein: EFNB1 (ephrin B1)
Protein type: Ligand, receptor tyrosine kinase; Membrane protein, integral
UniProt: P98172
